Casein kinase II subunit alpha (CSNK2A1, UniProt P68400)

Organism: Homo sapiens
EC: 2.7.11.1

Reactions it takes part in
Mitogen-activated protein kinase 3 + Transcription factor AP-1 + Phosphate + Casein kinase II subunit alpha => Transcription factor AP-1
Mitogen-activated protein kinase 3 + Casein kinase II subunit alpha + Transcription factor AP-1 (JUN) with phosphate => Transcription factor AP-1
Transcription factor AP-1 (JUN) with phosphate + Casein kinase II subunit alpha => Transcription factor AP-1

Regulation
Casein kinase II subunit alpha activates (+) Serum response factor
Casein kinase II subunit alpha inhibits (-) Transcription factor AP-1

Function
Catalytic subunit of a constitutively active serine/threonine-protein kinase complex that phosphorylates a large number of substrates containing acidic residues C-terminal to the phosphorylated serine or threonine. Regulates numerous cellular processes, such as cell cycle progression, apoptosis and transcription, as well as viral infection. May act as a regulatory node which integrates and coordinates numerous signals leading to an appropriate cellular response. During mitosis, functions as a component of the p53/TP53-dependent spindle assembly checkpoint (SAC) that maintains cyclin-B-CDK1 activity and G2 arrest in response to spindle damage. Also required for p53/TP53-mediated apoptosis, phosphorylating 'Ser-392' of p53/TP53 following UV irradiation. Can also negatively regulate apoptosis. Phosphorylates the caspases CASP9 and CASP2 and the apoptotic regulator NOL3. Phosphorylation protects CASP9 from cleavage and activation by CASP8, and inhibits the dimerization of CASP2 and activation of CASP8. Regulates transcription by direct phosphorylation of RNA polymerases I, II, III and IV. Also phosphorylates and regulates numerous transcription factors including NF-kappa-B, STAT1, CREB1, IRF1, IRF2, ATF1, SRF, MAX, JUN, FOS, MYC and MYB. Phosphorylates Hsp90 and its co-chaperones FKBP4 and CDC37, which is essential for chaperone function. Regulates Wnt signaling by phosphorylating CTNNB1 and the transcription factor LEF1. Acts as an ectokinase that phosphorylates several extracellular proteins. During viral infection, phosphorylates various proteins involved in the viral life cycles of EBV, HSV, HBV, HCV, HIV, CMV and HPV. Phosphorylates PML at 'Ser-565' and primes it for ubiquitin-mediated degradation. Plays an important role in the circadian clock function by phosphorylating ARNTL/BMAL1 at 'Ser-90' which is pivotal for its interaction with CLOCK and which controls CLOCK nuclear entry (PubMed:11239457, PubMed:11704824, PubMed:16193064, PubMed:19188443, PubMed:20625391, PubMed:22406621). Phosphorylates CCAR2 at 'Thr-454' in gastric carcinoma tissue (PubMed:24962073).